hsa-miR-3944-5p
Homo sapiens, DIANA-TarBase

Experimentally supported targets (19):
- ADAMTS4 (ADAM metallopeptidase with thrombospondin type 1 motif 4)
- APOBEC3C (apolipoprotein B mRNA editing enzyme catalytic subunit 3C)
- ATP13A3 (ATPase 13A3)
- CNN2 (calponin 2)
- ECD (ecdysoneless cell cycle regulator)
- FCRLA (Fc receptor like A)
- HSH2D (hematopoietic SH2 domain containing)
- OAS3 (2'-5'-oligoadenylate synthetase 3)
- PACSIN2 (protein kinase C and casein kinase substrate in neurons 2)
- PDS5A (PDS5 cohesin associated factor A)
- QSER1 (glutamine and serine rich 1)
- RAB1B (RAB1B, member RAS oncogene family)
- SCRN1 (secernin 1)
- SEPTIN2 (septin 2)
- SH3BP5L (SH3 binding domain protein 5 like)
- SNX27 (sorting nexin 27)
- TTI1 (TELO2 interacting protein 1)
- WDR7 (WD repeat domain 7)
- ZBTB1 (zinc finger and BTB domain containing 1)
